Organism: Homo sapiens

Receptors in cell-cell communication lists:
- SLC29A2 (Equilibrative nucleoside transporter 2): listed by MEBOCOST; metabolite transporter

Ligand: Cytosine